Fgl2: innate immunity interactions
Curated in InnateDB. Organism: Mus musculus.

Complex of 45 interactors (physical association; Oasl1 dna, Irf7 dna, Fgl2 dna, Ccl5 dna, Edil3 dna, Hist1h2bb dna, Il10 dna, Rsad2 dna, Ccrn4l dna, Mx1 dna, Cd72 dna, Ifih1 dna, Cmpk2 dna, Zfp583 dna, Cbr2 dna, Oas3 dna, Mx2 dna, Gpr85 dna, Ifi27l2a dna, Bank1 dna, Olfr1230 dna, Oasl2 dna, Il27 dna, Stard6 dna, Ddx60 dna, Ddhd1 dna, Nusap1 dna, Nt5c3 dna, Rtp4 dna, Mrto4 dna, Cenpw dna, Htr2a dna, Siglec1 dna, Fbxo39 dna, Rad51 dna, Usp18 dna, Cdkn2c dna, Rdh14 dna, Plk1 dna, Ddx58 dna, Gm5129 dna, Dhx58 dna). chromatin immunoprecipitation assay, macrophage, bone marrow, PMID 22982991
Fgl2 interacts with Sfpi1 (transcriptional regulation; Fgl2 dna). electrophoretic mobility supershift assay, peritoneal macrophage, PMID 16709865; chromatin immunoprecipitation assays, peritoneal macrophage, PMID 16709865
Fgl2 interacts with Sp1 (physical association; Fgl2 dna). unspecified method, PMID 12752447; electrophoretic mobility supershift assay, macrophage, ascites, PMID 16709865
Fgl2 interacts with Sp3 (physical association; Fgl2 dna). unspecified method, PMID 12752447; electrophoretic mobility supershift assay, macrophage, ascites, PMID 16709865
Fgl2 interacts with Stat1 (physical association; Fgl2 dna). electrophoretic mobility supershift assay, macrophage, ascites, PMID 16709865; chromatin immunoprecipitation assays, macrophage, ascites, PMID 16709865; chromatin immunoprecipitation assay, fibroblast, embryonic fibroblast cell line, PMID 24413774
Fgl2 physically interacts with Stat3 (physical interaction; Fgl2 dna). chromatin immunoprecipitation assays, fibroblast, embryonic fibroblast cell line, PMID 18065416